Reaction class: C1b-C2b:*-*:C5a+C6a-C2c+C6a; C5a-C2c:*-*:C1b+C2b+O5a-C2b+C2b+O1a
KEGG reaction class RC01017 (atom-type changes at the reaction centre, the different atoms and the matched atoms)

Substrate-product pairs
  2-Maleylacetate / 3-Hydroxy-cis,cis-muconate

Reactions
  2-Maleylacetate <=> 3-Hydroxy-cis,cis-muconate (R03892)

Pathways
  Benzoate degradation (rn00362)
  Metabolic pathways (rn01100)
  Microbial metabolism in diverse environments (rn01120)
